Tetrahydrofolate interconversion in Escherichia coli O127:H6 (strain E2348/69 / EPEC)

Class: One-carbon metabolism

Member: Bifunctional protein FolD, gene folD (E2348C_0462), UniProt B7UKK6, EC 1.5.1.5, 3.5.4.9
  (6R)-5,10-methylene-5,6,7,8-tetrahydrofolate + NADP(+) = (6R)-5,10-methenyltetrahydrofolate + NADPH [RHEA:22812]
  (6R)-5,10-methenyltetrahydrofolate + H2O = (6R)-10-formyltetrahydrofolate + H(+) [RHEA:23700]
  Evidence for the pathway: by sequence model
Member: Serine hydroxymethyltransferase, gene glyA (E2348C_2828), UniProt B7UGZ1, EC 2.1.2.1
  (6R)-5,10-methylene-5,6,7,8-tetrahydrofolate + glycine + H2O = (6S)-5,6,7,8-tetrahydrofolate + L-serine [RHEA:15481]
  Cofactors: pyridoxal 5'-phosphate
  Location: Cytoplasm
  Function: Catalyzes the reversible interconversion of serine and glycine with tetrahydrofolate (THF) serving as the one-carbon carrier. This reaction serves as the major source of one-carbon groups required for the biosynthesis of purines, thymidylate, methionine, and other important biomolecules. Also exhibits THF-independent aldolase activity toward beta-hydroxyamino acids, producing glycine and aldehydes, via a retro-aldol mechanism.
  Evidence for the pathway: by sequence model
